SynGO synapse annotation of Gabre
GO-CAM causal activity model. Organism: Rattus norvegicus.
Rationale: Fig.3: Labeling for GABRE can be seen restricted to the postsynaptic side intracellular and in the postsynaptic plasma membrane. No labeling is observed in the synaptic specializations, but the authors state this may be a result of the preembedding EM method. This notion is supported by IPCSs in LC neurons that shows hallmarks of involvement of GABAARs that contain the epsilon subunit: "Using in vivo extracellular and in vitro patch-clamp recordings in LC, we established that neuron firing rates, GABAactivated currents, and mIPSC charge were insensitive to the benzodiazepine flunitrazepam (FLU), in agreement with the characteristics of recombinant receptors including an epsilon subunit. Surprisingly, LC provided binding sites for benzodiazepines, and GABA-induced currents were potentiated by diazepam (DZP) in the micromolar range. A number of GABAAR ligands significantly potentiated GABA-induced currents, and zinc ions were only active at concentrations above 1 microM, further indicating that receptors were not composed of only alpha and beta subunits, but included an epsilonsubunit." However, I annotated only the direct experimental observation in Fig.3. - Based on the known transmembrane topology of the protein, the "integral component of ... membrane" term was chosen.. Experimental description: "The epsilon protein is expressed in the LC of 21-day old rats."
Gene products: Gabre

Annotated activities:
1. activity of Gabre [PMID 19625540]
   occurs in: postsynaptic membrane (part of GABA-ergic synapse (part of pons)) [PMID 19625540]